Pregnenolone Carbonitrile
Danio rerio, Comparative Toxicogenomics Database, MeSH D011285

Pregnenolone Carbonitrile results in increased expression of mRNA:
- ABCB1, nr1i2 (PMID 15914091)
- cyp2aa1 (PMID 23726801)
